Zhang2007 - Mechanism of DNA damage response (Model2) (BioModels BIOMD0000001009)

Organism: Homo sapiens
Publication: PMID 17245126
Annotated as: PW:0000718, PW:0001360

Its a mechanistic model explaining the impact of p53 on apoptosis decision. This model represents schema 2 of manuscript.

Compartments: cyt (size 1) GO:0005829; nuc (size 1) GO:0005634

Species
- p53_total: in nuc; initial 0.2; fixed; UniProt P04637 TP53
- MDM2cyt: in cyt; initial 0.21; UniProt Q00987 MDM2
- MDM2nuc: in nuc; initial 0.55; UniProt Q00987 MDM2
- DNAdamage: in nuc; initial 0; fixed; NCIT:C16507
- p53_inact: in nuc; initial 0.19; UniProt P04637 TP53; NCIT:C118254
- p53_act: in nuc; initial 0.01; UniProt P04637 TP53; NCIT:C45329

Reactions
1. MDM2cyt production: (nothing) => MDM2cyt
   modifier: p53_act (raises the rate)
   rate = mdm2_production(ks2, p53_act, m, Js2, ks2_)
2. MDM2cyt translocation: MDM2cyt <=> MDM2nuc
   rate = kin * MDM2cyt - kout * MDM2nuc
3. MDM2cyt degradation: MDM2cyt => (nothing)
   rate = cyt * kd2_ * MDM2cyt
4. MDM2nuc degradation: MDM2nuc => (nothing)
   rate = nuc * kd2_0 * MDM2nuc
5. p53_inact production: (nothing) => p53_inact
   rate = nuc * Constant_flux__irreversible(ks53)
6. p53 activation: p53_inact <=> p53_act
   rate = nuc * (k_act * p53_inact - k_inact * p53_act)
7. p53_inact degradation: p53_inact => (nothing)
   rate = nuc * kd53_0 * p53_inact
8. p53_act degradation: p53_act => (nothing)
   rate = nuc * kd53_0 * p53_act

Rules and equations
- p53_total = p53_inact + p53_act
- u = MDM2nuc
- r = J2 / p53_total
- v = Q
- q = J1 / p53_total
- G_u_v_q_r = 2 * u * r / (v - u + v * q + u * r + ((v - u + v * q + u * r)^2 - 4 * u * r * (v - u))^0.5)
- kd53_0 = kd53 + kd53_ * G_u_v_q_r
- k_act = k_act_0 + k_act_ * p53_act^3 / (J_act^3 + p53_act^3)
- x = time - ModelValue_28_0
- max = MAX(0, Dam0 - krepair * (time - Tdam))
- heav_x = {0 if x < 0; otherwise {1 if x > 0; otherwise 0}}
- DNAdamage = heav_x * max
- kd2_0 = kd2 * (1 + DNAdamage)

Functions
- MAX(a, b) = {a if a >= b; otherwise b}
- mdm2_production(ks2, p53, m, Js2, ks21) = ks2 + ks21 * p53^m / (Js2^m + p53^m)
- Constant_flux__irreversible(v) = v

Parameters
kd53 (kd53') = 0.3; kin = 0.4; kout = 0.05; kd2 (kd2') = 0.1; ks2 (ks2') = 0.182; Js2 = 0.7; m = 3; Q = 0.8; J1 = 0.1; J2 = 0.1; krepair = 0.05; kd53_ (kd53'') = 8
ks2_ (ks2'') = 3; kd2_ (kd2'') = 0.7; ks53 = 0.6; k_inact = 0.1; k_act_ (k_act'') = 5; J_act = 0.2; k_act_0 (k_act') = 0.2; Dam0 = 0.8; Tdam = 50; ModelValue_28_0 (Initial for Tdam) = 50

Initial assignments
- ModelValue_28_0 = Tdam